Organism: Vibrio cholerae serotype O1 (strain M66-2)

Sub-pathway: GMP from guanine
Step 1 of 1: Xanthine-guanine phosphoribosyltransferase, gene gpt (VCM66_2200), UniProt C3LQ49, EC 2.4.2.-, 2.4.2.22
  guanine + 5-phospho-alpha-D-ribose 1-diphosphate => GMP + diphosphate [RHEA:25424]
  xanthine + 5-phospho-alpha-D-ribose 1-diphosphate => XMP + diphosphate [RHEA:10800]
  hypoxanthine + 5-phospho-alpha-D-ribose 1-diphosphate => IMP + diphosphate [RHEA:17973]
  Cofactors: Mg(2+)
  Location: Cell inner membrane; Peripheral membrane protein
  Evidence for the pathway: by sequence model

Pathway: GMP biosynthesis via salvage pathway (purine metabolism) in Vibrio cholerae serotype O1 (strain M66-2).
